ATP2A2 (Homo sapiens): relations recorded in HumanCyc
Pathway Commons derived these pairs by rule from the database's reactions. Any PMIDs belong to those reactions, and may not test the pair.

ATP2A2 catalyses a step that follows the step catalysed by SLC24A1; SLC8A3 [PMID 2844796, 2953725, 7702581, 7929371, 12167852, 15754088 and 1 more].
ATP2A2 catalyses a step that precedes the step catalysed by SLC24A1; SLC8A3.
ATP2A2 controls transport of the chemical calcium(2+) [PMID 2844796, 2953725, 7702581, 7929371, 12167852, 15754088 and 1 more].